Pathway figure: MSCs secretome and tumor stemness
Paper: Concise Review: Cancer Cells, Cancer Stem Cells, and Mesenchymal Stem Cells: Influence in Cancer Development. Federica Papaccio, et al. Stem Cells Transl Med. 2017 Dec;6(12):2115-2125. PMC5702541, F3
Possible Homo sapiens genes, matched automatically to the figure's text: BMP2, BMP4, FOXP2, MSC, CXCR2, ZEB1, S100A4, SOX2, CXCL1, MMP9, CXCL6, STAT3, JAK2, CXCR4, EGF
Possible Mus musculus genes, matched automatically to the figure's text: Bmp2, Bmp4, Foxp2, Msc, Cxcr2, Zeb1, S100a4, Cxcl1, Mmp9, Stat3, Jak2, Cxcr4, Il17b, Egf

Caption: MSCs secretome and tumor stemness. MSCs release several factors that can induce stemness and drug resistance or maintain the CSCs phenotype. MSCs produce BMP4 and 2 increasing CSCs number in ovarian cancer. CSCs, in turn, activate Hh pathway. MSCs can induce an increase of mir‐199 and mir‐214 leading to a repression of FoxP2 promoting metastasis and maintenance of CSCs phenotype. IL‐1α and IL‐1β secreted by cancer cells induce the production of PGE2, IL6, and IL8 by MSCs. This leads to a secretion of IL‐6, CXCL1, and CXCL8 by MSCs increasing stemness characteristics. MSCs are able to increase the number of breast cancer cells positive to ALDH by secretion of CXCR2 ligands inducing expression of Oct4 and Sox2. IL‐6 secreted by MSCs leads to an increase of CSCs expressing CD133 by JAK2‐STAT3 pathway. Irradiated breast cancer cells increase the release of TGFβ1, VEGF, and PDGF‐BB, which activate the migration of MSCs to cancer cells. Moreover, cocultures of MSCs with breast cancer cells increases the production of CXCR2 ligands including CXCL1, 5, 6, 7, and 8 that are able to increase the percentage of CSCs. Also, IL‐10, IL‐17b, and EGF, secreted by MSCs, are involved in increasing breast CSCs number. MSCs can also lead to an increase of CCL5 expression that, in turn, induce an increase of CSCs by upregulation of ZEB1, MMP9, and CD133 in prostate cancer. MSCs can also regulate the metabolism of CSCs through secretion of exosomes in breast cancer and cholangiosarcomas. Abbreviations: ALDH, aldehyde dehydrogenases; CSC, cancer stem cell; EGF, endothelial growth factor; HH, hedgehog; MSC, mesenchymal stem cell; PDGF‐BB, platelet‐derived growth factor BB; VEGF, vascular endothelial growth factor.
